A compound

Properties
* Formula: C7H4N2O7
* Exact mass: 228.0019
* Mol weight: 228.12

This compound is 3,5-Dinitrosalicylic acid.
KEGG compound C11319

Cross-references
* CAS: 609-99-4
* PubChem: 13494
* NIKKAJI: J208.324H
